enviPath rule disubstituted Disulfide > two Thiols: [#6:3]-[#16:2]-[#16:1]-[#6:4]>>[#6:4]-[#16:1]([H]).[#6:3]-[#16:2]([H])

[#6:3]-[#16:2]-[#16:1]-[#6:4]
[#6:4]-[#16:1]([H]).[#6:3]-[#16:2]([H])